Pathway: trehalose biosynthesis
Organism: Mycolicibacterium paratuberculosis (strain ATCC BAA-968 / K-10) (Mycobacterium paratuberculosis)

Class: Glycan biosynthesis

Member: Trehalose-6-phosphate synthase, gene otsA (MAP_0573c), UniProt Q743L8, EC 2.4.1.15, 2.4.1.347
  ADP-alpha-D-glucose + D-glucose 6-phosphate = alpha,alpha-trehalose 6-phosphate + ADP + H(+) [RHEA:53880]
  CDP-alpha-D-glucose + D-glucose 6-phosphate = alpha,alpha-trehalose 6-phosphate + CDP + H(+) [RHEA:53884]
  GDP-alpha-D-glucose + D-glucose 6-phosphate = alpha,alpha-trehalose 6-phosphate + GDP + H(+) [RHEA:14605]
  TDP-alpha-D-glucose + D-glucose 6-phosphate = 5-methyl-UDP + alpha,alpha-trehalose 6-phosphate + H(+) [RHEA:53888]
  D-glucose 6-phosphate + UDP-alpha-D-glucose = alpha,alpha-trehalose 6-phosphate + UDP + H(+) [RHEA:18889]
  Evidence for the pathway: by similarity
Member: Trehalose-phosphate phosphatase, gene otsB (MAP_3478), UniProt Q73U90, EC 3.1.3.12
  alpha,alpha-trehalose 6-phosphate + H2O = alpha,alpha-trehalose + phosphate [RHEA:23420]
  Cofactors: Mg(2+)
  Function: Removes the phosphate from trehalose 6-phosphate to produce free trehalose.
